A mathematical model

Component sarcomere_geometry
  sovr_ze = {len_thick / 2 if len_thick / 2 < SL / 2; otherwise SL / 2}
  sovr_cle = {SL / 2 - (SL - len_thin) if SL / 2 - (SL - len_thin) > len_hbare / 2; otherwise len_hbare / 2}
  len_sovr = sovr_ze - sovr_cle
  SOVFThick = len_sovr * 2 / (len_thick - len_hbare)
  SOVFThin = len_sovr / len_thin
Component Ca_binding_to_troponin_to_thin_filament_regulation
  values: TRPNCaL = 0.014773, TRPNCaH = 0.130661, Qkon = 1.5, Qkoff = 1.3, Qkn_p = 1.6, Qkp_n = 1.6, kon = 0.05 second order rate constant, koffL = 0.25 first order rate constant, koffH = 0.025 first order rate constant, perm50 = 0.5, nperm = 15, kn_p = 0.5 first order rate constant, kp_n = 0.05 first order rate constant, koffmod = 1, pH = 7.15, m = 1, kdHCa = 0.02 micromolar
  konT = (kdHCa^m + H_cons^m) / (kdHCa^m + H^m) * kon * Qkon^((TmpC - 310) / 10)
  H = 10000000 * 10^(-pH)
  H_cons = 10000000 * 10^(-7.15)
  koffLT = koffL * koffmod * Qkoff^((TmpC - 310) / 10)
  koffHT = koffH * koffmod * Qkoff^((TmpC - 310) / 10)
  kn_pT = kn_p * permtot * Qkn_p^((TmpC - 310) / 10)
  kp_nT = kp_n * inprmt * Qkp_n^((TmpC - 310) / 10)
  permtot = sqrt(abs(1 / (1 + (perm50 / Tropreg)^nperm)))
  inprmt = {1 / permtot if 1 / permtot < 100; otherwise 100}
  d(TRPNCaL)/dtime = dTRPNCaL
  dTRPNCaL = konT * Cai * (1 - TRPNCaL) - koffLT * TRPNCaL
  d(TRPNCaH)/dtime = dTRPNCaH
  dTRPNCaH = konT * Cai * (1 - TRPNCaH) - koffHT * TRPNCaH
  Tropreg = (1 - SOVFThin) * TRPNCaL + SOVFThin * TRPNCaH
Component thin_filament_regulation_and_crossbridge_cycling_rates
  values: fapp = 0.5 first order rate constant, gapp = 0.07 first order rate constant, hf = 2 first order rate constant, hb = 0.4 first order rate constant, gxb = 0.07 first order rate constant, gslmod = 6, hfmdc = 5, hbmdc = 0, sigmap = 8, sigman = 1, xbmodsp = 0.2, Qfapp = 6.25, Qgapp = 2.5, Qhf = 6.25, Qhb = 6.25, Qgxb = 6.25
  fappT = fapp * xbmodsp * Qfapp^((TmpC - 310) / 10)
  gapslmd = 1 + (1 - SOVFThick) * gslmod
  gappT = gapp * gapslmd * xbmodsp * Qgapp^((TmpC - 310) / 10)
  hfmd = exp((-xXBprer) / abs(xXBprer) * hfmdc * (xXBprer / x_0)^2)
  hbmd = 1
  hfT = hf * hfmd * xbmodsp * Qhf^((TmpC - 310) / 10)
  hbT = hb * hbmd * xbmodsp * Qhb^((TmpC - 310) / 10)
  gxbmd = {exp(sigmap * ((x_0 - xXBpostr) / x_0)^2) if xXBpostr < x_0; otherwise exp(sigman * ((xXBpostr - x_0) / x_0)^2)}
  gxbT = gxb * gxbmd * xbmodsp * Qgxb^((TmpC - 310) / 10)
Component regulation_and_crossbridge_cycling_state_equations
  values: XBpostr = 1.81018e-06, XBprer = 3.0495e-07, kMgATP = 1.54e+10 micromolar2, kdADP = 4 micromolar, xPi_cons = 2000 micromolar, MgATP_cons = 5000 micromolar, N_NoXB = 1, P_NoXB = 4.07437e-08, P = 0.999998, MgADP_cons = 36 micromolar, xPi = 2000 micromolar, MgATP = 5000 micromolar, MgADP = 36.3 micromolar
  d(N_NoXB)/dtime = kp_nT * P_NoXB - kn_pT * N_NoXB
  d(P_NoXB)/dtime = kn_pT * N_NoXB - kp_nT * P_NoXB
  N = 1 - (P + XBprer + XBpostr)
  d(P)/dtime = kn_pT * N - (kp_nT + alpha1_plus) * P
  d(XBprer)/dtime = dXBprer
  dXBprer = alpha1_plus * P + alpha2_minus * XBpostr - (alpha1_minus + alpha2_plus) * XBprer
  d(XBpostr)/dtime = dXBpostr
  dXBpostr = alpha3_minus * P + alpha2_plus * XBprer - (alpha2_minus + alpha3_plus) * XBpostr
  alpha1_plus = fappT
  alpha2_plus = hfT
  alpha3_plus = MgATP * gxbT / MgATP_cons * (kdADP + MgADP_cons) / (kdADP + MgADP)
  alpha1_minus = xPi * gappT / xPi_cons
  alpha2_minus = H * hbT / H_cons * (kdADP + MgADP_cons) / MgADP_cons * MgADP / (kdADP + MgADP)
  alpha3_minus = fxbT
  fxbT = kdADP * fappT * hfT * gxbT / MgATP_cons / (gappT / xPi_cons * hbT / H_cons * kMgATP)
Component mean_strain_of_strongly_bound_states
  values: xXBpostr = 0.00700005 micrometre, xXBprer = 3.41213e-08 micrometre, xPsi = 2
  d(xXBprer)/dtime = dxXBprer
  dxXBprer = dSL / 2 + xPsi / dutyprer * ((-alpha1_plus) * xXBprer + alpha2_minus * (xXBpostr - (x_0 + xXBprer)))
  d(xXBpostr)/dtime = dxXBpostr
  dxXBpostr = dSL / 2 + xPsi / dutypostr * alpha2_plus * (xXBprer + x_0 - xXBpostr)
  dutyprer = (alpha3_minus * alpha2_minus + alpha3_plus * alpha1_plus + alpha2_minus * alpha1_plus) / (alpha1_plus * alpha2_plus + alpha3_minus * alpha1_minus + alpha3_minus * alpha2_plus + alpha3_minus * alpha2_minus + alpha3_plus * alpha1_plus + alpha2_minus * alpha1_plus + alpha2_plus * alpha3_plus + alpha3_minus * alpha1_minus + alpha3_plus * alpha1_minus)
  dutypostr = (alpha1_plus * alpha2_plus + alpha3_minus * alpha1_minus + alpha3_minus * alpha2_plus) / (alpha1_plus * alpha2_plus + alpha3_minus * alpha1_minus + alpha3_minus * alpha2_plus + alpha3_minus * alpha2_minus + alpha3_plus * alpha1_plus + alpha2_minus * alpha1_plus + alpha2_plus * alpha3_plus + alpha3_minus * alpha1_minus + alpha3_plus * alpha1_minus)
Component normalised_active_and_passive_force
  values: SL = 2.2 micrometre, intf = -4.51135e-06 unit normalised force millisecond, SL_c = 2.25 micrometre, SLrest = 1.85 micrometre, SLset = 1.9 micrometre, PCon_t = 0.002 unit normalised force, PExp_t = 10 per micrometre, PCon_c = 0.02 unit normalised force, PExp_c = 70 per micrometre, KSE = 1 unit normalised force per micrometre, SEon = 1
  fxb = kdADP * fapp * hf * gxb / MgATP_cons / (gapp / xPi_cons * hb / H_cons * kMgATP)
  SSXBprer = (fxb * hb + gxb * fapp + hbT * fapp) / (hf * gxb + hb * gapp + gxb * gapp + fxb * hb + gxb * fapp + hb * fapp + fxb * gapp + fapp * hf + fxb * hb)
  SSXBpostr = (fapp * hf + fxb * gapp + fxb * hb) / (hf * gxb + hb * gapp + gxb * gapp + fxb * hb + gxb * fapp + hb * fapp + fxb * gapp + fapp * hf + fxb * hb)
  F_active = SOVFThick * (xXBpostr * XBpostr + xXBprer * XBprer) / (x_0 * SSXBpostr)
  ppforce_t = (SL - SLrest) / abs(SL - SLrest) * PCon_t * (exp(PExp_t * abs(SL - SLrest)) - 1)
  ppforce_c = {PCon_c * (exp(PExp_c * abs(SL - SL_c)) - 1) if SL > SL_c; otherwise 0}
  ppforce = ppforce_t + ppforce_c
  preload = abs(SLset - SLrest) / (SLset - SLrest) * PCon_t * (exp(PExp_t * abs(SLset - SLrest)) - 1)
  afterload = {KSE * (SLset - SL) if SEon = 1; otherwise 0}
  d(SL)/dtime = dSL
  dSL = 0
  d(intf)/dtime = preload + afterload - (ppforce + F_active)
Component calculation_of_micromolar_per_millisecondes_of_Ca_for_apparent_Ca_binding
  values: Trop_conc = 70 micromolar
  FrSBXB = (XBpostr + XBprer) / (SSXBpostr + SSXBprer)
  dFrSBXB = (dXBpostr + dXBprer) / (SSXBpostr + SSXBprer)
  dsovr_ze = {(-0.5) * dSL if SL < len_thick; otherwise 0}
  dsovr_cle = {(-0.5) * dSL if 2 * len_thin - SL > len_hbare; otherwise 0}
  dlen_sovr = dsovr_ze - dsovr_cle
  dSOVFThin = dlen_sovr / len_thin
  dSOVFThick = 2 * dlen_sovr / (len_thick - len_hbare)
  TropTot = Trop_conc * ((1 - SOVFThin) * TRPNCaL + SOVFThin * (FrSBXB * TRPNCaH + (1 - FrSBXB) * TRPNCaL))
  dTropTot = Trop_conc * ((-dSOVFThin) * TRPNCaL + (1 - SOVFThin) * dTRPNCaL + dSOVFThin * (FrSBXB * TRPNCaH + (1 - FrSBXB) * TRPNCaL) + SOVFThin * (dFrSBXB * TRPNCaH + FrSBXB * dTRPNCaH + (1 - FrSBXB) * dTRPNCaL - dFrSBXB * TRPNCaL))
Component model_parameters
  values: Cai = 200 micromolar, len_thin = 1.2 micrometre, len_thick = 1.65 micrometre, len_hbare = 0.1 micrometre, TmpC = 299 kelvin, x_0 = 0.007 micrometre

This is A metabolite-sensitive, thermodynamically-constrained model of cardiac cross-bridge cycling: Implications for force development during ischemia (CellML model, repository ModelEngineering/ExplorerSB).

Publication: PMID 20338848

This CellML model has been curated, the units are consistent and the model runs in COR and OpenCell to replicate the published results.
Abstract: We present a metabolically regulated model of cardiac active force generation with which we investigate the effects of ischemia on maximum force production. Our model, based on the Rice et al. (2008) model of cross-bridge kinetics, reproduces many of the observed effects of MgATP, MgADP, Pi and H+ on force development while still retaining the force/length/Ca2+ properties of the original model. We introduce three new parameters to account for the competitive binding of H+ to the Ca2+ binding site on troponin C and the binding of MgADP within the cross-bridge cycle. These parameters along with the Pi and H+ regulatory steps within the cross-bridge cycle were constrained using data from the literature and validated using a range of metabolic and sinusoidal length perturbation protocols. The placement of the MgADP binding step between two strongly-bound and force-generating states leads to the emergence of an unexpected effect on the force-MgADP curve, where the trend of the relationship (positive or negative) depends on the concentrations of the other metabolites and [H+]. The model is used to investigate the sensitivity of maximum force production to changes in metabolite concentrations during the development of ischemia.
The original paper reference is cited below:
A metabolite-sensitive, thermodynamically-constrained model of cardiac cross-bridge cycling: Implications for force development during ischemia, Kenneth Tran, Nicolas P. Smith, Denis S. Loiselle and Edmund J. Crampin, 2010, Biophysical Journal, 98, 267-276. PubMed ID: 20338848